# RNF111
Organism: Homo sapiens
Identifier: Q6ZNA4
Protein name: E3 ubiquitin-protein ligase Arkadia

Regulation collected from pathway and interaction resources:
- AXIN1 (Axin-1) activates RNF111 [HINT, HPRD, SIGNOR, SPIKE, SignaLink3; PMID 16601693, 26871637, 14657019, 23331499]
- BIRC6+RPS27A complex activates RNF111 [SIGNOR; PMID 34199813]
- BIRC6+UBA52 complex activates RNF111 [SIGNOR; PMID 34199813]
- BIRC6+UBB complex activates RNF111 [SIGNOR; PMID 34199813]
- BIRC6+UBC complex activates RNF111 [SIGNOR; PMID 34199813]
- RPS27A+UBE2A complex activates RNF111 [SIGNOR; PMID 34199813]
- RPS27A+UBE2B complex activates RNF111 [SIGNOR; PMID 34199813]
- RPS27A+UBE2C complex activates RNF111 [SIGNOR; PMID 34199813]
- RPS27A+UBE2D1 complex activates RNF111 [SIGNOR; PMID 34199813]
- RPS27A+UBE2D2 complex activates RNF111 [SIGNOR; PMID 34199813]
- RPS27A+UBE2D3 complex activates RNF111 [SIGNOR; PMID 34199813]
- RPS27A+UBE2D4 complex activates RNF111 [SIGNOR; PMID 34199813]
- RPS27A+UBE2E1 complex activates RNF111 [SIGNOR; PMID 34199813]
- RPS27A+UBE2E2 complex activates RNF111 [SIGNOR; PMID 34199813]
- RPS27A+UBE2E3 complex activates RNF111 [SIGNOR; PMID 34199813]
- RPS27A+UBE2G1 complex activates RNF111 [SIGNOR; PMID 34199813]
- RPS27A+UBE2G2 complex activates RNF111 [SIGNOR; PMID 34199813]
- RPS27A+UBE2H complex activates RNF111 [SIGNOR; PMID 34199813]
- RPS27A+UBE2I complex activates RNF111 [SIGNOR; PMID 34199813]
- RPS27A+UBE2J1 complex activates RNF111 [SIGNOR; PMID 34199813]
- RPS27A+UBE2J2 complex activates RNF111 [SIGNOR; PMID 34199813]
- RPS27A+UBE2K complex activates RNF111 [SIGNOR; PMID 34199813]
- RPS27A+UBE2L3 complex activates RNF111 [SIGNOR; PMID 34199813]
- RPS27A+UBE2L5 complex activates RNF111 [SIGNOR; PMID 34199813]
- RPS27A+UBE2L6 complex activates RNF111 [SIGNOR; PMID 34199813]
- RPS27A+UBE2M complex activates RNF111 [SIGNOR; PMID 34199813]
- RPS27A+UBE2N complex activates RNF111 [SIGNOR; PMID 34199813]
- RPS27A+UBE2NL complex activates RNF111 [SIGNOR; PMID 34199813]
- RPS27A+UBE2Q1 complex activates RNF111 [SIGNOR; PMID 34199813]
- RPS27A+UBE2Q2 complex activates RNF111 [SIGNOR; PMID 34199813]
- RPS27A+UBE2R2 complex activates RNF111 [SIGNOR; PMID 34199813]
- RPS27A+UBE2S complex activates RNF111 [SIGNOR; PMID 34199813]
- RPS27A+UBE2T complex activates RNF111 [SIGNOR; PMID 34199813]
- RPS27A+UBE2U complex activates RNF111 [SIGNOR; PMID 34199813]
- RPS27A+UBE2V1 complex activates RNF111 [SIGNOR; PMID 34199813]
- RPS27A+UBE2V2 complex activates RNF111 [SIGNOR; PMID 34199813]
- RPS27A+UBE2W complex activates RNF111 [SIGNOR; PMID 34199813]
- RPS27A+UBE2Z complex activates RNF111 [SIGNOR; PMID 34199813]
- UBA52+UBE2A complex activates RNF111 [SIGNOR; PMID 34199813]
- UBA52+UBE2B complex activates RNF111 [SIGNOR; PMID 34199813]
- UBA52+UBE2C complex activates RNF111 [SIGNOR; PMID 34199813]
- UBA52+UBE2D1 complex activates RNF111 [SIGNOR; PMID 34199813]
- UBA52+UBE2D2 complex activates RNF111 [SIGNOR; PMID 34199813]
- UBA52+UBE2D3 complex activates RNF111 [SIGNOR; PMID 34199813]
- UBA52+UBE2D4 complex activates RNF111 [SIGNOR; PMID 34199813]
- UBA52+UBE2E1 complex activates RNF111 [SIGNOR; PMID 34199813]
- UBA52+UBE2E2 complex activates RNF111 [SIGNOR; PMID 34199813]
- UBA52+UBE2E3 complex activates RNF111 [SIGNOR; PMID 34199813]
- UBA52+UBE2G1 complex activates RNF111 [SIGNOR; PMID 34199813]
- UBA52+UBE2G2 complex activates RNF111 [SIGNOR; PMID 34199813]
- UBA52+UBE2H complex activates RNF111 [SIGNOR; PMID 34199813]
- UBA52+UBE2I complex activates RNF111 [SIGNOR; PMID 34199813]
- UBA52+UBE2J1 complex activates RNF111 [SIGNOR; PMID 34199813]
- UBA52+UBE2J2 complex activates RNF111 [SIGNOR; PMID 34199813]
- UBA52+UBE2K complex activates RNF111 [SIGNOR; PMID 34199813]
- UBA52+UBE2L3 complex activates RNF111 [SIGNOR; PMID 34199813]
- UBA52+UBE2L5 complex activates RNF111 [SIGNOR; PMID 34199813]
- UBA52+UBE2L6 complex activates RNF111 [SIGNOR; PMID 34199813]
- UBA52+UBE2M complex activates RNF111 [SIGNOR; PMID 34199813]
- UBA52+UBE2N complex activates RNF111 [SIGNOR; PMID 34199813]
- UBA52+UBE2NL complex activates RNF111 [SIGNOR; PMID 34199813]
- UBA52+UBE2Q1 complex activates RNF111 [SIGNOR; PMID 34199813]
- UBA52+UBE2Q2 complex activates RNF111 [SIGNOR; PMID 34199813]
- UBA52+UBE2R2 complex activates RNF111 [SIGNOR; PMID 34199813]
- UBA52+UBE2S complex activates RNF111 [SIGNOR; PMID 34199813]
- UBA52+UBE2T complex activates RNF111 [SIGNOR; PMID 34199813]
- UBA52+UBE2U complex activates RNF111 [SIGNOR; PMID 34199813]
- UBA52+UBE2V1 complex activates RNF111 [SIGNOR; PMID 34199813]
- UBA52+UBE2V2 complex activates RNF111 [SIGNOR; PMID 34199813]
- UBA52+UBE2W complex activates RNF111 [SIGNOR; PMID 34199813]
- UBA52+UBE2Z complex activates RNF111 [SIGNOR; PMID 34199813]
- UBB+UBE2A complex activates RNF111 [SIGNOR; PMID 34199813]
- UBB+UBE2B complex activates RNF111 [SIGNOR; PMID 34199813]
- UBB+UBE2C complex activates RNF111 [SIGNOR; PMID 34199813]
- UBB+UBE2D1 complex activates RNF111 [SIGNOR; PMID 34199813]
- UBB+UBE2D2 complex activates RNF111 [SIGNOR; PMID 34199813]
- UBB+UBE2D3 complex activates RNF111 [SIGNOR; PMID 34199813]
- UBB+UBE2D4 complex activates RNF111 [SIGNOR; PMID 34199813]
- UBB+UBE2E1 complex activates RNF111 [SIGNOR; PMID 34199813]
- UBB+UBE2E2 complex activates RNF111 [SIGNOR; PMID 34199813]
- UBB+UBE2E3 complex activates RNF111 [SIGNOR; PMID 34199813]
- UBB+UBE2G1 complex activates RNF111 [SIGNOR; PMID 34199813]
- UBB+UBE2G2 complex activates RNF111 [SIGNOR; PMID 34199813]
- UBB+UBE2H complex activates RNF111 [SIGNOR; PMID 34199813]
- UBB+UBE2I complex activates RNF111 [SIGNOR; PMID 34199813]
- UBB+UBE2J1 complex activates RNF111 [SIGNOR; PMID 34199813]
- UBB+UBE2J2 complex activates RNF111 [SIGNOR; PMID 34199813]
- UBB+UBE2K complex activates RNF111 [SIGNOR; PMID 34199813]
- UBB+UBE2L3 complex activates RNF111 [SIGNOR; PMID 34199813]
- UBB+UBE2L5 complex activates RNF111 [SIGNOR; PMID 34199813]
- UBB+UBE2L6 complex activates RNF111 [SIGNOR; PMID 34199813]
- UBB+UBE2M complex activates RNF111 [SIGNOR; PMID 34199813]
- UBB+UBE2N complex activates RNF111 [SIGNOR; PMID 34199813]
- UBB+UBE2NL complex activates RNF111 [SIGNOR; PMID 34199813]
- UBB+UBE2Q1 complex activates RNF111 [SIGNOR; PMID 34199813]
- UBB+UBE2Q2 complex activates RNF111 [SIGNOR; PMID 34199813]
- UBB+UBE2R2 complex activates RNF111 [SIGNOR; PMID 34199813]
- UBB+UBE2S complex activates RNF111 [SIGNOR; PMID 34199813]
- UBB+UBE2T complex activates RNF111 [SIGNOR; PMID 34199813]
- UBB+UBE2U complex activates RNF111 [SIGNOR; PMID 34199813]
- UBB+UBE2V1 complex activates RNF111 [SIGNOR; PMID 34199813]
- UBB+UBE2V2 complex activates RNF111 [SIGNOR; PMID 34199813]
- UBB+UBE2W complex activates RNF111 [SIGNOR; PMID 34199813]
- UBB+UBE2Z complex activates RNF111 [SIGNOR; PMID 34199813]
- UBC+UBE2A complex activates RNF111 [SIGNOR; PMID 34199813]
- UBC+UBE2B complex activates RNF111 [SIGNOR; PMID 34199813]
- UBC+UBE2C complex activates RNF111 [SIGNOR; PMID 34199813]
- UBC+UBE2D1 complex activates RNF111 [SIGNOR; PMID 34199813]
- UBC+UBE2D2 complex activates RNF111 [SIGNOR; PMID 34199813]
- UBC+UBE2D3 complex activates RNF111 [SIGNOR; PMID 34199813]
- UBC+UBE2D4 complex activates RNF111 [SIGNOR; PMID 34199813]
- UBC+UBE2E1 complex activates RNF111 [SIGNOR; PMID 34199813]
- UBC+UBE2E2 complex activates RNF111 [SIGNOR; PMID 34199813]
- UBC+UBE2E3 complex activates RNF111 [SIGNOR; PMID 34199813]
- UBC+UBE2G1 complex activates RNF111 [SIGNOR; PMID 34199813]
- UBC+UBE2G2 complex activates RNF111 [SIGNOR; PMID 34199813]
- UBC+UBE2H complex activates RNF111 [SIGNOR; PMID 34199813]
- UBC+UBE2I complex activates RNF111 [SIGNOR; PMID 34199813]
- UBC+UBE2J1 complex activates RNF111 [SIGNOR; PMID 34199813]
- UBC+UBE2J2 complex activates RNF111 [SIGNOR; PMID 34199813]
- UBC+UBE2K complex activates RNF111 [SIGNOR; PMID 34199813]
- UBC+UBE2L3 complex activates RNF111 [SIGNOR; PMID 34199813]
- UBC+UBE2L5 complex activates RNF111 [SIGNOR; PMID 34199813]
- UBC+UBE2L6 complex activates RNF111 [SIGNOR; PMID 34199813]
- UBC+UBE2M complex activates RNF111 [SIGNOR; PMID 34199813]
- UBC+UBE2N complex activates RNF111 [SIGNOR; PMID 34199813]
- UBC+UBE2NL complex activates RNF111 [SIGNOR; PMID 34199813]
- UBC+UBE2Q1 complex activates RNF111 [SIGNOR; PMID 34199813]
- UBC+UBE2Q2 complex activates RNF111 [SIGNOR; PMID 34199813]
- UBC+UBE2R2 complex activates RNF111 [SIGNOR; PMID 34199813]
- UBC+UBE2S complex activates RNF111 [SIGNOR; PMID 34199813]
- UBC+UBE2T complex activates RNF111 [SIGNOR; PMID 34199813]
- UBC+UBE2U complex activates RNF111 [SIGNOR; PMID 34199813]
- UBC+UBE2V1 complex activates RNF111 [SIGNOR; PMID 34199813]
- UBC+UBE2V2 complex activates RNF111 [SIGNOR; PMID 34199813]
- UBC+UBE2W complex activates RNF111 [SIGNOR; PMID 34199813]
- UBC+UBE2Z complex activates RNF111 [SIGNOR; PMID 34199813]
- AR (Androgen receptor) regulates transcription of RNF111 [HTRIdb; PMID 20610535]
- FOXP3 (Forkhead box protein P3) regulates transcription of RNF111 [HTRIdb; PMID 20554955]
- XPC (DNA repair protein complementing XP-C cells) represses transcription of RNF111 [TRRUST; PMID 23751493]
- Binding partners, no direction known: CREB1 [SPIKE; PMID 20936779]; CSNK2A1 [HINT, IntAct; PMID 32707033, 33961781, 21516116, 25416956, 29892012]; KRTAP5-9 [HuRI, IntAct; PMID 21516116, 25416956, 31515488]; RNF111 [BioGRID, HINT, Lit-BM-17, NetPath; PMID 23212909, 23751493, 36142504, 36831384, 22493164, 14657019, 17510063]; SMURF2 [HPRD, SPIKE; PMID 15231748]; SUMO1 [BioGRID, HINT; PMID 31417085, 23086935, 23530056]; UBE2D1 [IntAct, Lit-BM-17; PMID 19549727, 19690564, 25416956]; UBE2D2 [HINT, Lit-BM-17; PMID 23530056, 26656854, 28647409, 36142504, 36831384, 19549727, 19690564]; UBE2D3 [HINT, IntAct, Lit-BM-17; PMID 23530056, 19549727, 19690564, 25416956]; UBE2I [IntAct, Lit-BM-17, SPIKE; PMID 19549727, 20936779, 25416956]; UBE2V1 [HINT, Lit-BM-17; PMID 25260751, 19549727]

Intercellular roles and location: intracellular
NetPath pathways: Transforming growth factor beta (TGF-beta) receptor
SignaLink pathways: TGF